Text mining of the figure suggests these Homo sapiens genes: RRM1, RRM2, NEDD8, MDM2

Caption: Model for HuR NEDDylation. Mdm2 acts as an E3 NEDD8 ligase promoting HuR NEDDylation and stabilization. HuR NEDDylation occurs in the cytoplasm and is required for the correct localization of HuR in the nucleus. This post-translational modification maintains HuR out of the ubiquitination pathway.
Paper: Mdm2 regulates HuR stability in human liver and colon cancer through Neddylation. Nieves Embade, et al. Hepatology. ;55(4):1237-1248. PMC3298572, F7
Pathway figure: Model for HuR NEDDylation
